Phc2: innate immunity interactions
Curated in InnateDB. Organism: Mus musculus.

- Pcgf2 physically associates with Phc2 (physical association). anti bait coimmunoprecipitation, embryo, PMID 16024804
- Phc1 physically associates with Phc2 (physical association). anti bait coimmunoprecipitation, embryo, PMID 16024804
- Phc2 physically associates with Cdkn2a exon (physical association; Cdkn2a DNA). chromatin immunoprecipitation assay, fibroblast, embryonic fibroblast cell line, PMID 16024804
- Phc2 physically associates with Hoxb7 enhancer (physical association; Hoxb7 DNA). chromatin immunoprecipitation assay, embryo, PMID 16024804
- Phc2 physically associates with Hoxb8 promoter (physical association; Hoxb8 DNA). chromatin immunoprecipitation assay, embryo, PMID 16024804
- Rnf2 physically associates with Phc2 (physical association). anti bait coimmunoprecipitation, embryo, PMID 16024804